Folate metabolism (part 1 of 2)
Homo sapiens pathway, WikiPathways WP176
Classified as: folate metabolic pathway

The folic acid-centred micronutrient biological network. The most relevant biochemical processes related to folic acid in the context of metabolism, oxidation and inflammation are represented. Also, the compartmental separation (intracellular vs. plasma) is presented, identifying the folic acid centred plasma metabolome.

Proteins on this pathway have targeted assays available via the CPTAC Assay Portal

Interactions:
- Magnesium -- Magnesium (From intracellular part to the plasma)
- Riboflavin + ATP is converted to FMN + ADP (catalysed by RFK)
- FMN + ATP is converted to FAD + ADP (catalysed by FLAD1)
- p53 (TP53) inhibits IL6 (this step inhibits IL2)
- IL6 stimulates CRP
- IL6 stimulates Fibrinogen:FGA:FGB:FGG complex
- IL6 -- IL6 (From intracellular part to the plasma)
- CRP stimulates sICAM-1 (ICAM1)
- Fibrinogen:FGA:FGB:FGG complex leads to Fibrin (catalysed by Thrombin (F2))
- Fibrinogen:FGA:FGB:FGG complex -- Fibrinogen (From intracellular part to the plasma)
- Fibrin leads to D-dimer (catalysed by PLG)
- Fibrin -- Fibrin (From intracellular part to the plasma)
- D-dimer -- D-dimer (From intracellular part to the plasma)
- S-Adenosylmethionine leads to S-Adenosylhomocysteine
- S-Adenosylmethionine -- S-Adenosylmethionine (From intracellular part to the plasma)
- S-Adenosylhomocysteine leads to Homocysteine (catalysed by AHCY)
- S-Adenosylhomocysteine -- S-Adenosylhomocysteine (From intracellular part to the plasma)
- Homocysteine inhibits GPX 4 (GPX4):GPX 3 (GPX3):GPX 6 (GPX6):GPX 2 (GPX2):GPX 1 (GPX1) complex
- Homocysteine leads to Methionine (requires 5-methyl-THF, Cob(I)alamin, Zinc; catalysed by MTR*)
- Homocysteine is converted to S-nitrosohomocysteine
- Homocysteine stimulates (H₂O₂, HOCl, O₃, O₂)
- Homocysteine leads to Cystathionine (catalysed by CBS; requires Pyridoxal 5'-phosphate, Serine)
- Homocysteine stimulates MCP1 (CCL2)
- Homocysteine stimulates Group object (NFKB1:RELA:NFKB2 complex)
- Homocysteine stimulates Factor VII (F7)
- Homocysteine -- Homocysteine (From intracellular part to the plasma)
- Methionine is converted to S-Adenosylmethionine (catalysed by MAT (MAT1A))
- Methionine -- Methionine (From intracellular part to the plasma)
- Cystathionine leads to Cysteine (catalysed by CTH)
- Cysteine -- Cysteine (From intracellular part to the plasma)
- MCP1 (CCL2) -- MCP1 (CCL2) (From intracellular part to the plasma)
- p53 (TP53) needs Group object (NFKB1:RELA:NFKB2 complex)
- IL6 needs Group object (NFKB1:RELA:NFKB2 complex)
- IL2 needs Group object (NFKB1:RELA:NFKB2 complex)
- TNFa needs Group object (NFKB1:RELA:NFKB2 complex)
- IL1B needs Group object (NFKB1:RELA:NFKB2 complex)
- IFNg needs Group object (NFKB1:RELA:NFKB2 complex)
- IL10 (IFNG) needs Group object (NFKB1:RELA:NFKB2 complex)
- sICAM-1 (ICAM1) needs Group object (NFKB1:RELA:NFKB2 complex)
- IL2 -- IL2 (From intracellular part to the plasma)
- TNFa stimulates sICAM-1 (ICAM1)
- TNFa inhibits INSR
- TNFa -- TNFa (From intracellular part to the plasma)
- IL1B -- IL1B (From intracellular part to the plasma)
- IFNg stimulates sICAM-1 (ICAM1)
- IFNg -- IFNg (From intracellular part to the plasma)
- IL10 (IFNG) stimulates FOLR2
- IL10 (IFNG) -- IL10 (IFNG) (From intracellular part to the plasma)
- Factor VII (F7) stimulates Thrombin (F2)
- Factor VII (F7) -- Factor VII (F7) (From intracellular part to the plasma)
- Thrombin (F2) -- Thrombin (F2) (From intracellular part to the plasma)
- GPX 3 (GPX3) -- GPX 3 (GPX3) (From intracellular part to the plasma)
- 8-OHdG -- 8-OHdG (From intracellular part to the plasma)
- Manganese binds SOD2
- Manganese -- Manganese (inhibited by S-nitrosohomocysteine; From intracellular part to the plasma)
- SOD3 -- SOD3 (From intracellular part to the plasma)
- Zinc -- Zinc (From intracellular part to the plasma)
- O₂ leads to H₂O₂ (catalysed by Group object (SOD3, SOD1, SOD2))
- H₂O₂ stimulates p53 (TP53)
- H₂O₂ leads to H₂O (catalysed by GPX 4 (GPX4):GPX 3 (GPX3):GPX 6 (GPX6):GPX 2 (GPX2):GPX 1 (GPX1) complex)
- H₂O₂ leads to O₂ (catalysed by Catalase)
- H₂O₂ leads to HOCl (catalysed by MPO; requires Chlorine; bound by NO)
- MPO -- MPO (From intracellular part to the plasma)
- GAR leads to FGAR (catalysed by GART)
- NADP+ -- NADP+ (From intracellular part to the plasma)
- NADPH -- NADPH (From intracellular part to the plasma)
- Chlorine -- Chlorine (From intracellular part to the plasma)
- L-Arginine + NADPH leads to NO + NADP+ (requires Tetrahydrobiopterin; catalysed by NOS)
- NO stimulates p53 (TP53)
- NO -- NO (From intracellular part to the plasma)
- Heme needs Iron
- Iron -- Iron (From intracellular part to the plasma)
- Heme binds Catalase
- Heme binds CBS
- PGE1 -- PGE1 (From intracellular part to the plasma)
- PGE2 -- PGE2 (From intracellular part to the plasma)
- PGF2a -- PGF2a (From intracellular part to the plasma)
- Thromboxane A2 is converted to Thromboxane B2
- Thromboxane B2 -- Thromboxane B2 (From intracellular part to the plasma)
- ACT (SERPINA3) inhibits LDLR
- ACT (SERPINA3) -- ACT (SERPINA3) (From intracellular part to the plasma)
- Pyridoxal 5'-phosphate modifies CRP
- Pyridoxal 5'-phosphate stimulates PGE1
- Pyridoxal 5'-phosphate -- Pyridoxal 5'-phosphate (From intracellular part to the plasma)
- Serine leads to Glycine (catalysed by SHMT (SHMT2))
- Serine -- Serine (From intracellular part to the plasma)
- Glycine -- Glycine (From intracellular part to the plasma)
- Nitrotyrosine -- Nitrotyrosine (From intracellular part to the plasma)
- RNS leads to (NO, NO₂, HNO₂, ONOO/ONOOH) (dashed line; is composed of)
- F2-Isoprostane leads to 8-Isoprostaglandin F2a (dashed line; is composed of)
- F2-Isoprostane -- F2-Isoprostane (From intracellular part to the plasma)
- 8-Isoprostaglandin F2a -- 8-Isoprostaglandin F2a (From intracellular part to the plasma)
- oxLDL -- oxLDL (From intracellular part to the plasma)
- Folate modifies p53 (TP53)
- Folate stimulates Group object (SOD3, SOD1, SOD2)
- Folate leads to 5-methyl-THF (dashed line; is composed of)
- Folate stimulates Tetrahydrobiopterin
- Folate modifies MCP1 (CCL2)
- Folate leads to Folic acid (dashed line; is composed of)
- Folate modifies LDL (this step modifies HDL)
- Folate modifies CRP
- Folate modifies Fibrinogen:FGA:FGB:FGG complex
- Folate -- Folate (From intracellular part to the plasma)
- 5-methyl-THF leads to THF (catalysed by MTR*)
- 5-methyl-THF -- 5-methyl-THF (From intracellular part to the plasma)
- THF is converted to 5,10-Methylene-THF (catalysed by SHMT (SHMT2))
- 5,10-Methylene-THF + NADPH leads to 5,10-Methenyl-THF + NADP+ (catalysed by MTHFD1*)
- 5,10-Methylene-THF + NADPH leads to 5-methyl-THF + NADP+ (catalysed by MTHFR*; requires FAD)
- 5,10-Methenyl-THF + NADPH leads to 10-Formyl-THF + NADP+ (requires Magnesium; catalysed by MTHFD2)
- 5,10-Methenyl-THF is converted to (11S)-hydroxymethylene-THF
- 10-Formyl-THF leads to THF (catalysed by GART)
- (11S)-hydroxymethylene-THF leads to 10-Formyl-THF
- (11S)-hydroxymethylene-THF is converted to (11R)-hydroxymethylene-THF
- (11R)-hydroxymethylene-THF leads to 5-Formyl-THF (catalysed by SHMT (SHMT1))
- 5-Formyl-THF + ATP leads to 5,10-Methenyl-THF + ADP (catalysed by MTHFS)
- Folic acid is converted to Dihydrofolate
- Folic acid -- Folic acid (From intracellular part to the plasma)
- Dihydrofolate + NADPH leads to THF + NADP+ (catalysed by DHFR)
- LDL is converted to oxLDL (stimulated by Homocysteine, MPO; acted on by Folate, INS, LDL; with LDLR, SLC19A1, FOLR4 (IZUMO1R), FOLR1, SLC46A1, INSR, FOLR2, FOLR3)
- LDL -- LDL (From intracellular part to the plasma)
- APOA1 is converted to APOA1-NO2Tyr
- APOA1 leads to HDL/APOA1 (bound by HDL)
- APOA1 -- APOA1 (From intracellular part to the plasma)
- HDL/APOA1 is converted to HDL-C (stimulated by ABCA1; bound by Cholesterol)
- HDL-C -- HDL-C (From intracellular part to the plasma)
- SAA1 leads to HDL/SAA (bound by HDL)
- HDL/SAA is converted to HDL-C (stimulated by ABCA1, SRB1 (SCARB1))
- SAA2 leads to HDL/SAA
- SAA3 (SAA3P) leads to HDL/SAA
- SAA4 leads to HDL/SAA
- APOB leads to VLDL/APOB (bound by VLDL)
- APOB -- APOB (From intracellular part to the plasma)
- VLDL/APOB is converted to VLDL-TAG (bound by TAG)
- VLDL-TAG -- VLDL-TAG (From intracellular part to the plasma)
- IL4 stimulates FOLR2
- IL4 -- IL4 (From intracellular part to the plasma)
- HDL -- HDL (From intracellular part to the plasma)
- Cholesterol -- Cholesterol (From intracellular part to the plasma)
- PAI-1 (SERPINE1) inhibits tPA (PLAT)
- PAI-1 (SERPINE1) -- PAI-1 (SERPINE1) (From intracellular part to the plasma)
- tPA (PLAT) stimulates PLG
- tPA (PLAT) -- tPA (PLAT) (From intracellular part to the plasma)
- PLG -- PLG (From intracellular part to the plasma)
- CSF1 stimulates FOLR2
- CSF1 -- CSF1 (From intracellular part to the plasma)
- TAG -- TAG (From intracellular part to the plasma)
- Cob(I)alamin leads to Cob(II)alamin
- Cob(I)alamin -- Cob(I)alamin (From intracellular part to the plasma)
- Cob(II)alamin + NADPH leads to Cob(I)alamin + NADP+ (stimulated by S-Adenosylmethionine; catalysed by MSR* (MTRR); requires FAD)
- Cob(II)alamin inhibits MTR*
- VLDL -- VLDL (From intracellular part to the plasma)
- HBA1 is converted to HbA1c
- HbA1c -- HbA1c (From intracellular part to the plasma)
- INS stimulates Tetrahydrobiopterin
- INS inhibits VLDL
- INS -- INS (From intracellular part to the plasma)
- Glucose binds HBA1
- Glucose stimulates INS
- Glucose binds HBB
- Glucose binds ALB
- Glucose -- Glucose (From intracellular part to the plasma)
- HBB is converted to HbA1c
- ALB leads to Fructosamine
- ALB -- ALB (From intracellular part to the plasma)
- Fructosamine -- Fructosamine (From intracellular part to the plasma)

Also drawn, without a connecting line: O₃; NO₂; ONOO/ONOOH; HNO₂

Genes and proteins (70): NFKB1, FOLR1, RELA, CCL2, TP53, IZUMO1R, FOLR3, SLC19A1, NFKB2, FOLR2, SLC46A1, MTHFD2, MTRR, MAT1A, MTHFD1, MTR, AHCY, SHMT2, DHFR, CBS, MPO, NOS, CAT, PLAT, F7, PLG, F2, SERPINE1, GPX4, SOD3, RFK, GPX3, CTH, GPX6, GPX2, GPX1, MTHFR, GART, MTHFS, SHMT1, SOD1, SERPINA3, APOB, APOA1, SAA1, ABCA1, SAA4, SAA2, SCARB1, SAA3P, LDLR, SOD2, IL1B, IL2, CRP, HBB, INSR, HBA1, IFNG, IL4, CSF1, ALB, INS, ICAM1, TNF, IL6, FLAD1, FGA, FGB, FGG

Metabolites: PGE1 (HMDB0001442), F2-Isoprostane (Wikidata Q33659470), 8-Isoprostaglandin F2a (HMDB0005083), PGE2 (HMDB0001220), Thromboxane B2 (HMDB0003252), Thromboxane A2 (HMDB0001452), PGF2a (HMDB0001139), NADP+ (HMDB0000217), Cysteine (HMDB0000574), H₂O₂ (HMDB0003125), (11S)-hydroxymethylene-THF, 5,10-Methylene-THF (HMDB0001533), 5,10-Methenyl-THF (HMDB0001354), 5-Formyl-THF (HMDB0001562), 10-Formyl-THF (HMDB0000972), (11R)-hydroxymethylene-THF, GAR (HMDB0002022), FGAR (CHEBI:18272), Dihydrofolate (HMDB0001056), 5-methyl-THF (HMDB0001396), Folate (CHEBI:37445), H₂O (HMDB0002111), Heme (HMDB0003178), THF (HMDB0001846), NADPH (HMDB0000221), Manganese (HMDB0001333), Folic acid (HMDB0000121), RNS (CHEBI:62764), Homocysteine (HMDB0000742), Pyridoxal 5'-phosphate (HMDB0001491), Glycine (HMDB0000123), L-Arginine (HMDB0000517), Serine (HMDB0000187), LDL (CHEBI:39026), HDL/APOA1 (CHEBI:39025), TAG (CHEBI:17855), Cholesterol (HMDB0000067), HDL/SAA (CHEBI:39025), HDL (CHEBI:39025), oxLDL (CHEBI:60151), VLDL (CHEBI:39027), FMN (HMDB0001520), HDL-C (CHEBI:47775), VLDL-TAG (CHEBI:47776), VLDL/APOB (CHEBI:39027), O₂ (HMDB0001377), Cob(I)alamin (HMDB0002174), FAD (HMDB0001248), 8-OHdG (HMDB0003333), Cob(II)alamin (HMDB0002174), ADP (HMDB0001341), Magnesium (HMDB0000547), Chlorine (HMDB0000492), S-nitrosohomocysteine (PubChem-compound 3035701), Cystathionine (HMDB0000099), ATP (HMDB0000538), Zinc (HMDB0015532), NO (HMDB0003378), HOCl (HMDB0001050), O₃ (CHEBI:25812), NO₂ (CHEBI:33101), HNO₂ (CHEBI:25567), Fibrin (Wikidata Q27205), Riboflavin (HMDB0000244), O₂ (HMDB0002168), S-Adenosylmethionine (HMDB0001185), Methionine (HMDB0000696), S-Adenosylhomocysteine (HMDB0000939), ONOO/ONOOH (HMDB0002179), Nitrotyrosine (HMDB0001904), Tetrahydrobiopterin (HMDB0000027), Glucose (HMDB0000122), Fructosamine (HMDB0002030), Iron (HMDB0000692)

Diagram labels: LEGEND; Micronutrients; Selenoproteins; Enzymes; Other proteins; Apoptosis; Cofactors; Metabolites; Transcription factor; Process or metabolism involved in Se Pathway; Overarching process; Selenium status; DNA oxidation; Catalysis; Reaction; Conversion; Cofactor conversion; Necessary stimulation; Stimulation; Inhibition; Binding; Cleavage; Negative Effect; is composed of; From intracellular part to the plasma; Biomarker for; Protein*; Protein with polymorphism; Protein tyrosine nitration; Lipid peroxidation; Lipoprotein melabolism; Prostaglandins metabolism; Glycogenesis; Intracellular; Plasma
Notes on components:
- NFKB1: nuclear factor NF-kappa-B p50 subunit
- FOLR1: folate receptor 1 (adult)
- PGE1: Prostaglandin E1
- RELA: nuclear factor of kappa light polypeptide gene enhancer in B-cells 3, p65
- MCP1 (CCL2): Monocyte Chemotactic Protein 1
- p53 (TP53): tumor protein p53
- FOLR4 (IZUMO1R): folate receptor 4 (delta) homolog (mouse)
- FOLR3: folate receptor 3 (gamma)
- SLC19A1: solute carrier family 19 (folate transporter), member 1
- PGE2: Prostaglandin E2
- NFKB2: nuclear factor of kappa light polypeptide gene enhancer in B-cells 2
- PGF2a: Prostaglandin F2a
- FOLR2: folate receptor 2 (fetal)
- SLC46A1: solute carrier family 46 (folate transporter), member 1
- MTHFD2: methylenetetrahydrofolate dehydrogenase (NADP+ dependent) 2, methenyltetrahydrofolate cyclohydrolase
- MSR* (MTRR): 5-methyltetrahydrofolate-homocysteine methyltransferase reductase
- MAT (MAT1A): Methionine adenosyltransferase
- MTHFD1*: methylenetetrahydrofolate dehydrogenase (NADP+ dependent) 1
- MTR*: 5-methyltetrahydrofolate-homocysteine methyltransferase
- MTR*: Also known as MS
- AHCY: Adenosylhomocysteinase
- SHMT (SHMT2): Serine hydroxymethyltransferase
- DHFR: Dihydrofolate reductase
- CBS: cystathionine-beta-synthase
- NADP+: Nicotinamide adenine dinucleotide phosphate-Oxidized
- MPO: Myeloperoxidase
- NOS: Nitric oxide synthase
- tPA (PLAT): plasminogen activator, tissue
- Factor VII (F7): coagulation factor VII (serum prothrombin conversion accelerator)
- Thrombin (F2): coagulation factor II (thrombin)
- PAI-1 (SERPINE1): Serpin peptidase inhibitor, clade E (nexin, plasminogen activator inhibitor type 1), member 1
- GPX 4 (GPX4): Selenoprotein-glutathione peroxidase 4
- H₂O₂: Hydrogen peroxide
- (11S)-hydroxymethylene-THF: (11S)-hydroxymethylenetetrahydrofolate
- 5,10-Methylene-THF: 5,10-Methylenetetrahydrofolate
- 5,10-Methenyl-THF: 5,10-Methenyltetrahydrofolic acid
- 5-Formyl-THF: 5-Formyltetrahydrofolate
- 10-Formyl-THF: 10-formyltetrahydrofolate
- (11R)-hydroxymethylene-THF: (11R)-hydroxymethylenetetrahydrofolate
- GAR: glycinamide ribonucleotide
- FGAR: formylglycinamide ribonucleotide
- 5-methyl-THF: 5-methyltetrahydrofolate
- 5-methyl-THF: Predominant food folate
- Folate: Generic term used to denote both naturally occurring folate in foods (food folate) and the synthetic form of the vitamin (folic acid).
- SOD3: superoxide dismutase 3, extracellular
- RFK: riboflavin kinase
- H₂O: Glutathione disulfide
- GPX 3 (GPX3): Selenoprotein-glutathione peroxidase 3
- CTH: cystathionase
- THF: Tetrahydrofolic acid
- NADPH: Nicotinamide adenine dinucleotide phosphate-Reduced
- GPX 6 (GPX6): Selenoprotein-glutathione peroxidase 6
- Folic acid: Synthetic folate
- GPX 2 (GPX2): Selenoprotein-glutathione peroxidase 2
- GPX 1 (GPX1): Selenoprotein-glutathione peroxidase 1
- RNS: reactive nitrogen species
- MTHFR*: 5,10-methylenetetrahydrofolate reductase
- MTHFR*: Homozygous of (MTHFR) 677C-T variant may have enzyme activities up to 50% lower than those without the polymorphism increasing the risk of hyperhomocysteinemia
- GART: phosphoribosylglycinamide formyltransferase, phosphoribosylglycinamide synthetase, phosphoribosylaminoimidazole synthetase
- MTHFS: 5,10-methenyltetrahydrofolate synthetase (5-formyltetrahydrofolate cyclo-ligase)
- SHMT (SHMT1): Serine hydroxymethyltransferase 1 (soluble)
- SOD1: superoxide dismutase 1, soluble
- LDL: low-density lipoprotein
- ACT (SERPINA3): alpha-1-antichymotrypsin
- ACT (SERPINA3): serpin peptidase inhibitor, clade A (alpha-1 antiproteinase, antitrypsin), member 3
- APOB: apolipoprotein B
- HDL/APOA1: high-density lipoprotein
- HDL/APOA1: ApoA-I is present on the majority of HDL particles and constitutes aprox 70% of the apolipoprotein content of HDL particles
- APOA1: apolipoprotein A-I
- TAG: Triacylglycerol
- HDL/SAA: high-density lipoprotein
- HDL/SAA: SAA circulates in plasma as a constituent of high density lipoproteins (HDL).
- HDL: high-density lipoprotein
- SAA1: serum amyloid A1
- oxLDL: oxidized low-density lipoprotein
- ABCA1: ATP-binding cassette, sub-family A (ABC1), member 1
- SAA4: serum amyloid A4, constitutive
- SAA2: serum amyloid A2
- SRB1 (SCARB1): scavenger receptor class B, member 1
- SAA3 (SAA3P): serum amyloid A3 pseudogene
- VLDL: very-low-density lipoprotein
- FMN: Flavin Mononucleotide
- APOA1-NO2Tyr: Nitrotyrosinated apolipoprotein A-I
- HDL-C: high-density lipoprotein cholesterol
- HDL-C: Cholesterol transport
- VLDL-TAG: very-low-density lipoprotein-triglyceride
- VLDL-TAG: Triglyceride transport
- VLDL/APOB: very-low-density lipoprotein
- VLDL/APOB: The VLDL is produced in the liver, contains one molecule of apoB100
- LDLR: low density lipoprotein receptor
- Cob(I)alamin: Reduced cobalamin
- FAD: Flavin adenine dinucleotide
- 8-OHdG: 8-Hydroxy-deoxyguanosine
- Cob(II)alamin: oxidized cobalamin
- ADP: Adenosine diphosphate
- SOD2: superoxide dismutase 2, mitochondrial
- ATP: Adenosine triphosphate
- NO₂: Nitrogen dioxide
- IL1B: interleukin 1, beta
- IL2: interleukin 2
- CRP: C-reactive protein, pentraxin-related
- HBB: hemoglobin, beta
- INSR: Insulin receptor
- HBA1: hemoglobin, alpha 1
- IL10 (IFNG): interferon, gamma
- HbA1c: Glycated hemoglobin
- IL4: interleukin 4
- CSF1: colony stimulating factor 1 (macrophage)
- IFNg: interferon, gamma
- sICAM-1 (ICAM1): soluble intercellular adhesion molecule 1
- TNFa: tumor necrosis factor (TNF superfamily, member 2)
- IL6: interleukin 6 (interferon, beta 2)
- ONOO/ONOOH: Peroxynitrite
- FLAD1: FAD1 flavin adenine dinucleotide synthetase homolog (S. cerevisiae)
Literature for components:
- FOLR1: PMID 19951991
- PGE1: PMID 9627909, 12831960
- F2-Isoprostane: PMID 18522490
- MCP1 (CCL2): PMID 19625220
- 8-Isoprostaglandin F2a: PMID 18522490
- p53 (TP53): PMID 10720158, 19822456, 11447225, 1652755, 8877730, 16990795
- FOLR4 (IZUMO1R): PMID 19951991
- PGE1: PMID 9627909
- FOLR3: PMID 19951991
- SLC19A1: PMID 18524888
- PGE2: PMID 18420277, 12432931
- Thromboxane B2: PMID 3790723
- Thromboxane A2: PMID 3790723, 18420277, 12432933
- PGF2a: PMID 18420277, 12432932
- FOLR2: PMID 19951991
- SLC46A1: PMID 18524888
- MTHFD2: PMID 11001804
- MSR* (MTRR): PMID 9501215, 10484769
- MAT (MAT1A): PMID 10720158
- MTHFD1*: PMID 11001804, 19167960
- MTR*: PMID 9587024, 19450180, 10833329, 10484769
- AHCY: PMID 19619139
- SHMT (SHMT2): PMID 10716626, 11001804
- DHFR: PMID 12569109, 19706381, 15817466
- CBS: PMID 17534535, 9587024
- MPO: PMID 15689384, 16698314, 16430221, 11090610
- NOS: PMID 12831960
- Catalase: PMID 10842581, 18498226
- tPA (PLAT): PMID 11460480
- Factor VII (F7): PMID 19674315, 10653827
- PLG: PMID 11460480
- Thrombin (F2): PMID 15837518, 19674315
- PAI-1 (SERPINE1): PMID 11460480
- (11S)-hydroxymethylene-THF: PMID 11001804
- 5,10-Methylene-THF: PMID 12569109, 11001804
- 5,10-Methenyl-THF: PMID 11001804
- 5-Formyl-THF: PMID 11001804
- 10-Formyl-THF: PMID 11001804
- (11R)-hydroxymethylene-THF: PMID 11001804
- GAR: PMID 11001804, 17198385
- FGAR: PMID 11001804, 17198385
- Dihydrofolate: PMID 12569109
- 5-methyl-THF: PMID 12569109, 10833329
- Folate: PMID 12569109
- Folate: PMID 12569109, 10720158, 19951991, 18524888, 19740703, 15668660, 19628033, 15016776, 19625220, 11956665
- RFK: PMID 14580199
- CTH: PMID 9587024
- Heme: PMID 18498226, 10842581, 17534535
- THF: PMID 12569109
- Folic acid: PMID 19450180, 12569109, 9085163
- RNS: PMID 10842581, 19415921
- MTHFR*: PMID 19450180, 12569109
- GART: PMID 11001804, 17198385
- MTHFS: PMID 11001804
- SHMT (SHMT1): PMID 11001804
- Homocysteine: PMID 10653827
- Homocysteine: PMID 10653827, 10833329, 18562168, 19854035, 17583675, 11447214, 14999406, 19625220
- Pyridoxal 5'-phosphate: PMID 6371429, 12209373
- Pyridoxal 5'-phosphate: PMID 6371429, 12209373, 12831960
- Glycine: PMID 11001804, 10716626
- L-Arginine: PMID 19628033
- Serine: PMID 11001804, 10716626
- LDL: PMID 18987785, 16698314, 17311055, 18562168, 15016776
- ACT (SERPINA3): PMID 10048303, 1848582
- APOB: PMID 17511631
- HDL/APOA1: PMID 15976321
- APOA1: PMID 15976321
- TAG: PMID 17511631
- Cholesterol: PMID 15976321
- HDL/SAA: PMID 15976321, 4086942, 16120612
- HDL: PMID 15976321, 15016776
- SAA1: PMID 15976321, 4086942
- oxLDL: PMID 18987785, 16698314, 17311055, 18562168
- ABCA1: PMID 15976321, 16120612
- SAA4: PMID 15976321, 4086942
- SAA2: PMID 15976321, 4086942
- SRB1 (SCARB1): PMID 16120612
- SAA3 (SAA3P): PMID 15976321, 4086942
- VLDL: PMID 17511631, 18927507
- FMN: PMID 11761328
- APOA1-NO2Tyr: PMID 15314690
- HDL-C: PMID 15976321
- VLDL-TAG: PMID 17511631
- VLDL/APOB: PMID 17511631
- LDLR: PMID 10048303
- O₂: PMID 10064852
- Cob(I)alamin: PMID 10484769, 9501215, 11533328
- FAD: PMID 11761328
- 8-OHdG: PMID 2602371
- FAD: PMID 10484769
- Cob(II)alamin: PMID 10484769, 9501215
- S-nitrosohomocysteine: PMID 14999406
- NO: PMID 11090610, 16430221, 19822456, 14999406
- NO: PMID 11090610, 16430221
- IL1B: PMID 8413223
- IL2: PMID 8877730, 2497518
- IL1B: PMID 8413223, 19854035
- CRP: PMID 19803417, 17960332, 17311055, 16202558, 15668660, 12831960
- HBB: PMID 11307174
- INSR: PMID 9368067, 17049925
- HBA1: PMID 11307174
- Fibrin: PMID 15837518, 11460480
- IL10 (IFNG): PMID 16835236
- HbA1c: PMID 11307174
- IL4: PMID 8877730
- CSF1: PMID 19951991
- ALB: PMID 19024248
- D-dimer: PMID 11460480, 19413181
- INS: PMID 9368067, 17713401, 18927507
- IFNg: PMID 1542667, 16202558
- Fibrinogen: PMID 11251339, 11956665
- sICAM-1 (ICAM1): PMID 16202558, 14677018, 17583675
- IFNg: PMID 1542667
- TNFa: PMID 2181276, 19854035, 16202558, 9368067
- TNFa: PMID 2181276
- IL6: PMID 1652755, 18209571
- IL6: PMID 1652755, 18209571, 19854035, 11251339
- Riboflavin: PMID 19403631
- S-Adenosylmethionine: PMID 12569109, 10484769, 11017945, 10720158
- Methionine: PMID 15680219, 12569109, 10833329
- S-Adenosylhomocysteine: PMID 12569109, 18203897
- Methionine: PMID 15680219
- S-Adenosylmethionine: PMID 12569109, 10484769, 11017945
- Nitrotyrosine: PMID 19415921
- Tetrahydrobiopterin: PMID 19628033
- Glucose: PMID 17713401, 11307174
- Fructosamine: PMID 19024248
- Iron: PMID 12895592
- FLAD1: PMID 14580199, 19375431
References:
- Needleman P et al. (1979) Triene prostaglandins: prostacyclin and thromboxane biosynthesis and unique biological properties. Proc Natl Acad Sci U S A. PMID 218223
- Pikuleva IA et al. (2001) Putative helix F contributes to regioselectivity of hydroxylation in mitochondrial cytochrome P450 27A1. Biochemistry. PMID 11412116
- Antonenkov VD et al. (1997) Substrate specificities of 3-oxoacyl-CoA thiolase A and sterol carrier protein 2/3-oxoacyl-CoA thiolase purified from normal rat liver peroxisomes. Sterol carrier protein 2/3-oxoacyl-CoA thiolase is involved in the metabolism of 2-methyl-branched fatty acids and bile acid intermediates. J Biol Chem. PMID 9325339
- Setty BN et al. (1985) Formation of 11-hydroxyeicosatetraenoic acid and 15-hydroxyeicosatetraenoic acid in human umbilical arteries is catalyzed by cyclooxygenase. Biochim Biophys Acta. PMID 3918580
- Klebanoff SJ (2005) Myeloperoxidase: friend and foe. J Leukoc Biol. PMID 15689384
- Dubois RN et al. (1998) Cyclooxygenase in biology and disease. FASEB J. PMID 9737710
- Magni G et al. (2004) Enzymology of NAD+ homeostasis in man. Cell Mol Life Sci. PMID 14704851
- Bai YP et al. (2007) Rosiglitazone attenuates NF-kappaB-dependent ICAM-1 and TNF-alpha production caused by homocysteine via inhibiting ERK1/2/p38MAPK activation. Biochem Biophys Res Commun. PMID 17583675
- Rampersaud GC et al. (2003) Folate: a key to optimizing health and reducing disease risk in the elderly. J Am Coll Nutr. PMID 12569109
- Salem N Jr et al. (1999) In vivo conversion of linoleic acid to arachidonic acid in human adults. Prostaglandins Leukot Essent Fatty Acids. PMID 10471130
- Clifton PM et al. (1985) Effects of serum amyloid A protein (SAA) on composition, size, and density of high density lipoproteins in subjects with myocardial infarction. J Lipid Res. PMID 4086942
- Ghosh J et al. (1998) Inhibition of arachidonate 5-lipoxygenase triggers massive apoptosis in human prostate cancer cells. Proc Natl Acad Sci U S A. PMID 9789062
- Glickman JF et al. (2007) Farnesyl pyrophosphate synthase: real-time kinetics and inhibition by nitrogen-containing bisphosphonates in a scintillation assay. Assay Drug Dev Technol. PMID 17477829
- Denis D et al. (1982) Synthesis and biological activities of leukotriene F4 and leukotriene F4 sulfone Prostaglandins.. PMID 6300970
- Imai H et al. (1998) Suppression of leukotriene formation in RBL-2H3 cells that overexpressed phospholipid hydroperoxide glutathione peroxidase. J Biol Chem. PMID 9442035
- Amaral JD et al. (2009) p53 and the regulation of hepatocyte apoptosis: implications for disease pathogenesis. Trends Mol Med. PMID 19822456
- Gautier G et al. (2005) A type I interferon autocrine-paracrine loop is involved in Toll-like receptor-induced interleukin-12p70 secretion by dendritic cells. J Exp Med. PMID 15851485
- Lavie CJ et al. (2009) Omega-3 polyunsaturated fatty acids and cardiovascular diseases. J Am Coll Cardiol. PMID 19660687
- Scheurig AC et al. (2008) Association between the intake of vitamins and trace elements from supplements and C-reactive protein: results of the MONICA/KORA Augsburg study. Eur J Clin Nutr. PMID 17311055
- Ellis E et al. (1998) Bile acid synthesis in primary cultures of rat and human hepatocytes. Hepatology. PMID 9462665
- Hoyos B et al. (1989) Kappa B-specific DNA binding proteins: role in the regulation of human interleukin-2 gene expression. Science. PMID 2497518
- Johnson KR et al. (2003) Role of human sphingosine-1-phosphate phosphatase 1 in the regulation of intra- and extracellular sphingosine-1-phosphate levels and cell viability. J Biol Chem. PMID 12815058
- Bosschaerts T et al. (2008) Alternatively activated myeloid cells limit pathogenicity associated with African trypanosomiasis through the IL-10 inducible gene selenoprotein P. J Immunol. PMID 18424738
- Labunskyy VM et al. (2007) The Sep15 protein family: roles in disulfide bond formation and quality control in the endoplasmic reticulum. IUBMB Life. PMID 17365173
- Kim YI (2009) Role of the MTHFR polymorphisms in cancer risk modification and treatment. Future Oncol. PMID 19450180
- van der Westhuyzen DR et al. (2005) Serum amyloid A promotes cholesterol efflux mediated by scavenger receptor B-I. J Biol Chem. PMID 16120612
- Wilson A et al. (1999) Molecular basis for methionine synthase reductase deficiency in patients belonging to the cblE complementation group of disorders in folate/cobalamin metabolism. Hum Mol Genet. PMID 10484769
- Barth E et al. (2007) Glucose metabolism and catecholamines. Crit Care Med. PMID 17713401
- Erickson SK et al. (1981) Cholesterol 7 alpha-hydroxylase from human liver: partial purification and reconstruction into defined phospholipid-cholesterol vesicles. J Lipid Res. PMID 7288293
- Fang JY et al. (1997) Relationship of plasma folic acid and status of DNA methylation in human gastric cancer. J Gastroenterol. PMID 9085163
- Okuma M et al. (1973) Enzymic studies on phosphatidic acid synthesis in human platelets. Blood. PMID 4690137
- Ben van Ommen et al. (2008) A network biology model of micronutrient related health Br J Nutr. PMID 18598592
- Weisel JW (2005) Fibrinogen and fibrin. Adv Protein Chem. PMID 15837518
- Engels F et al. (1998) Pharmacological inhibition of leukotriene actions. Pharm World Sci. PMID 9584338
- Lu B et al. (2006) Cloning and characterization of a cDNA encoding human cardiolipin synthase (hCLS1). J Lipid Res. PMID 16547353
- Kwak SE et al. (2009) Pyridoxine 5'-phosphate oxidase, not pyridoxal kinase, involves in long-term potentiation induction in the rat dentate gyrus. Hippocampus. PMID 18680158
- Becker BF (1993) Towards the physiological function of uric acid. Free Radic Biol Med. PMID 8325534
- Banning A et al. (2008) GPx2 counteracts PGE2 production by dampening COX-2 and mPGES-1 expression in human colon cancer cells. Antioxid Redox Signal. PMID 18479189
- Lund EG et al. (1998) cDNA cloning of mouse and human cholesterol 25-hydroxylases, polytopic membrane proteins that synthesize a potent oxysterol regulator of lipid metabolism. J Biol Chem. PMID 9852097
- Jiang LL et al. (1997) Physiological role of D-3-hydroxyacyl-CoA dehydratase/D-3-hydroxyacyl-CoA dehydrogenase bifunctional protein. J Biochem. PMID 9133619
- Pedretti A et al. (2008) Homology modelling of human DHCR24 (seladin-1) and analysis of its binding properties through molecular docking and dynamics simulations. Steroids. PMID 18394665
- Jakubowski H (2004) Molecular basis of homocysteine toxicity in humans. Cell Mol Life Sci. PMID 14999406
- Johnson MR et al. (1989) Radioassay of bile acid coenzyme A:glycine/taurine: N-acyltransferase using an n-butanol solvent extraction procedure. Anal Biochem. PMID 2610352
- Huerta C et al. (2009) Structure and mechanism of a eukaryotic FMN adenylyltransferase. J Mol Biol. PMID 19375431
- Franken PA et al. (1992) Purification and characterization of a mutant human platelet phospholipase A2 expressed in Escherichia coli. Cleavage of a fusion protein with cyanogen bromide. Eur J Biochem. PMID 1730245
- Hoey L et al. (2009) Studies of biomarker responses to intervention with riboflavin: a systematic review. Am J Clin Nutr. PMID 19403631
- Janciauskiene S et al. (1998) Inflammation, antichymotrypsin, and lipid metabolism: autogenic etiology of Alzheimer's disease. Bioessays. PMID 10048303
- Liu C et al. (2008) Plasma S-adenosylhomocysteine is a better biomarker of atherosclerosis than homocysteine in apolipoprotein E-deficient mice fed high dietary methionine. J Nutr. PMID 18203897
- Lijnen HR (2001) Elements of the fibrinolytic system. Ann N Y Acad Sci. PMID 11460480
- Eberhardt C et al. (1997) Human lysophosphatidic acid acyltransferase. cDNA cloning, expression, and localization to chromosome 9q34.3. J Biol Chem. PMID 9242711
- Yamaoka S et al. (2004) Expression cloning of a human cDNA restoring sphingomyelin synthesis and cell growth in sphingomyelin synthase-defective lymphoid cells. J Biol Chem. PMID 14976195
- Collart MA et al. (1990) Regulation of tumor necrosis factor alpha transcription in macrophages: involvement of four kappa B-like motifs and of constitutive and inducible forms of NF-kappa B. Mol Cell Biol. PMID 2181276
- Molnar J et al. (2008) Serum selenium concentrations correlate significantly with inflammatory biomarker high-sensitive CRP levels in Hungarian gestational diabetic and healthy pregnant women at mid-pregnancy. Biol Trace Elem Res. PMID 17960332
- Grumolato L et al. (2008) Selenoprotein T is a PACAP-regulated gene involved in intracellular Ca2+ mobilization and neuroendocrine secretion. FASEB J. PMID 18198219
- Bates CJ et al. (2002) Selenium status and its correlates in a British national diet and nutrition survey: people aged 65 years and over. J Trace Elem Med Biol. PMID 11878747
- Paul P et al. (1996) Purification and characterization of UDP-glucose:ceramide glucosyltransferase from rat liver Golgi membranes. J Biol Chem. PMID 8567691
- Shields DJ et al. (2003) Membrane topography of human phosphatidylethanolamine N-methyltransferase. J Biol Chem. PMID 12431977
- Serhan CN (1997) Lipoxins and novel aspirin-triggered 15-epi-lipoxins (ATL): a jungle of cell-cell interactions or a therapeutic opportunity? Prostaglandins. PMID 9112289
- Leclerc D et al. (1998) Cloning and mapping of a cDNA for methionine synthase reductase, a flavoprotein defective in patients with homocystinuria. Proc Natl Acad Sci U S A. PMID 9501215
- Choi SW et al. (2000) Folate and carcinogenesis: an integrated scheme. J Nutr. PMID 10720158
- Yun J et al. (2009) Associations of plasma homocysteine level with brachial-ankle pulse wave velocity, LDL atherogenicity, and inflammation profile in healthy men. Nutr Metab Cardiovasc Dis. PMID 19854035
- Yamashita S et al. (1973) Acyl-donor specificities of partially purified 1-acylglycerophosphate acyltransferase, 2-acylglycerophosphate acyltransferase and 1-acylglycerophosphorylcholine acyltransferase from rat-liver microsomes. Eur J Biochem. PMID 4774123
- Baumruker T et al. (2005) The role of sphingosine and ceramide kinases in inflammatory responses. Immunol Lett. PMID 15585321
- Lu C et al. (2006) Identification and characterization of selenoprotein K: an antioxidant in cardiomyocytes. FEBS Lett.. PMID 16962588
- Penning TM et al. (2004) Structure-function of human 3 alpha-hydroxysteroid dehydrogenases: genes and proteins. Mol Cell Endocrinol. PMID 15026176
- Schwarz M et al. (2000) The bile acid synthetic gene 3beta-hydroxy-Delta(5)-C(27)-steroid oxidoreductase is mutated in progressive intrahepatic cholestasis. J Clin Invest. PMID 11067870
- Whanger PD (2000) Selenoprotein W: a review. Cell Mol Life Sci. PMID 11215511
- Molnár I et al. (2002) Inhibition of type 2,5'-deiodinase by tumor necrosis factor alpha, interleukin-6 and interferon gamma in human thyroid tissue. Immunol Lett. PMID 11716958
- Bailey SW et al. (2009) The extremely slow and variable activity of dihydrofolate reductase in human liver and its implications for high folic acid intake. Proc Natl Acad Sci U S A. PMID 19706381
- Guzik TJ et al. (2003) Nitric oxide and superoxide in inflammation and immune regulation. J Physiol Pharmacol.. PMID 14726604
- Karpe F et al. (2007) Removal of triacylglycerols from chylomicrons and VLDL by capillary beds: the basis of lipoprotein remnant formation. Biochem Soc Trans. PMID 17511631
- Schafer BL et al. (1992) Molecular cloning of human mevalonate kinase and identification of a missense mutation in the genetic disease mevalonic aciduria. J Biol Chem. PMID 1377680
- Peters-Golden M et al. (2003) 5-lipoxygenase and FLAP. Prostaglandins Leukot Essent Fatty Acids. PMID 12895592
- Inoue T et al. (2003) Mechanism of metal activation of human hematopoietic prostaglandin D synthase. Nat Struct Biol. PMID 12627223
- Ferré P (2004) The biology of peroxisome proliferator-activated receptors: relationship with lipid metabolism and insulin sensitivity. Diabetes. PMID 14749265
- Stoffel W et al. (1968) Metabolism of sphingosine bases. 8. Distribution, isolation and properties of D-3-oxosphinganine reductase. Stereospecificity of the NADPH-dependent reaction of 3-oxodihydrospingosine (2-amino-1-hydroxyoctadecane-3-one). Hoppe Seylers Z Physiol Chem. PMID 4387676
- Kovacs E (2005) The serum levels of soluble intercellular adhesion molecule-1 (sICAM-1) and soluble gp130 (sgp130) in different tumour stages. Correlation between the two parameters in progression of malignancy. Biomed Pharmacother. PMID 16202558
- Herbert V (1988) Vitamin B-12: plant sources, requirements, and assay. Am J Clin Nutr. PMID 3046314
- Sakurai T et al. (1996) Phospholipase A(2) activity in non-glycated and glycated low density lipoproteins. Biochim Biophys Acta. PMID 8652655
- Lee WH et al. (2008) Structure-activity relationships of human AKR-type oxidoreductases involved in bile acid synthesis: AKR1D1 and AKR1C4. Mol Cell Endocrinol. PMID 19013211
- McCay PB (1985) Vitamin E: interactions with free radicals and ascorbate. Annu Rev Nutr. PMID 2992548
- Ben Jilani KE et al. (2007) Overexpression of selenoprotein H reduces Ht22 neuronal cell death after UVB irradiation by preventing superoxide formation. Int J Biol Sci. PMID 17389926
- Ogawa H et al. (2000) Serine hydroxymethyltransferase and threonine aldolase: are they identical? Int J Biochem Cell Biol. PMID 10716626
- Itabe H (2009) Oxidative modification of LDL: its pathological role in atherosclerosis. Clin Rev Allergy Immunol. PMID 18987785
- Pesch J et al. (1996) Repression of interleukin-2 and interleukin-4 promoters by tumor suppressor protein p53. J Interferon Cytokine Res. PMID 8877730
- Whitaker MO et al. (1979) Triene prostaglandins: prostaglandin D3 and icosapentaenoic acid as potential antithrombotic substances. Proc Natl Acad Sci U S A. PMID 230492
- Moreno JJ (2009) New aspects of the role of hydroxyeicosatetraenoic acids in cell growth and cancer development. Biochem Pharmacol. PMID 18761324